Transcription factor: EHF (ETS homologous factor)
Species: Homo sapiens
Database: TRRUST v2
Content: regulatory links found by sentence-based text mining and checked by hand

Activated targets (1):
- SPRR1B (small proline rich protein 1B): PMID 12682075

Repressed targets (1):
- DCDC2 (doublecortin domain containing 2): PMID 22733135
